MNXR185916: glutathione transferase

Reaction: (3Z)-hex-3-en-1-ol + glutathione = 3-(glutathion-S-yl)-hexan-1-ol
Mass and charge balanced.
Compounds:
- (3Z)-hex-3-en-1-ol (MNXM1108072; chebi:28857), C6H12O, charge 0, SMILES CC/C=C\CCO
- glutathione (MNXM490899; chebi:57925), C10H16N3O6S, charge -1, SMILES [NH3+][C@@H](CCC(=O)N[C@@H](CS)C(=O)NCC(=O)[O-])C(=O)[O-]
- 3-(glutathion-S-yl)-hexan-1-ol (MNXM819015; metacycM:CPD-21241), C16H28N3O7S, charge -1, SMILES CCCC(CCO)SC[C@H](NC(=O)CC[C@H]([NH3+])C(=O)[O-])C(=O)NCC(=O)[O-]
EC numbers: 2.5.1.18 (glutathione transferase)

The same reaction in each source database:
- MetaCyc RXN-19626: glutathione + (3Z)-hex-3-en-1-ol => 3-(glutathion-S-yl)-hexan-1-ol
- ModelSEED rxn44749: GSH + 3-Hexenol = 3-(glutathion-S-yl)-hexan-1-ol
